Organism: Homo sapiens
Source: DisGeNet, disease

Members (3):
1. CATSPER1, CATSPER2, STRC

Category: Spermatogenic Failure 7